L-aspartate degradation I

Source: MetaCyc pathway diagram

Identifier: ASPARTATE-DEG1-PWY

Processes:
1. 2-oxoglutarate + asp <=> glu + oxaloacetate
   catalysed by: aspartate aminotransferase; aspartate transaminase; AspC (needs or is activated by PLP) (inhibited by maleate, 2-methylaspartate, (S)-4-amino-4,5-dihydro-2-thiophenecarboxylate); aspartate aminotransferase (needs or is activated by PLP) (inhibited by sodium tetrahydridoborate); SerC; aspartate transaminase [multifunctional]; AspC; aspartate aminotransferase 1; aspartate transaminase [mitochondrion]; aspartate aminotransferase (needs or is activated by PLP) (inhibited by maleate, adipate, succinate, glutarate)
